Ortholog: frizzled 9/10
KEGG ortholog K02842
Symbol: FZD9_10, CD349_50

Pathways:
mTOR signaling pathway (map04150)
Wnt signaling pathway (map04310)
Hippo signaling pathway (map04390)
Cadherin signaling (map04519)
Signaling pathways regulating pluripotency of stem cells (map04550)
Melanogenesis (map04916)
Cushing syndrome (map04934)
Alzheimer disease (map05010)
Pathways of neurodegeneration - multiple diseases (map05022)
Human papillomavirus infection (map05165)
Pathways in cancer (map05200)
Proteoglycans in cancer (map05205)
Basal cell carcinoma (map05217)
Breast cancer (map05224)
Hepatocellular carcinoma (map05225)
Gastric cancer (map05226)

Diseases:
Williams-Beuren syndrome (H01439)

Functional classification:
KEGG Orthology (KO) > Brite Hierarchies > Protein families: signaling and cellular processes > G protein-coupled receptors
KEGG Orthology (KO) > Brite Hierarchies > Protein families: signaling and cellular processes > CD molecules
G protein-coupled receptors > Frizzled / Smoothened family
CD molecules > Proteins

Genes in model organisms:
Homo sapiens (human): FZD10, FZD9
Mus musculus (house mouse): Fzd9, Fzd10
Caenorhabditis elegans (nematode): lin-17
Rattus norvegicus (rat): Fzd9, Fzd10
Danio rerio (zebrafish): fzd10, fzd9a, fzd9b

Cross-references:
GO: 0042813

References:
Koike J et al. Molecular cloning of Frizzled-10, a novel member of the Frizzled gene family. Biochem Biophys Res Commun 262:39-43 (1999) doi:10.1006/bbrc.1999.1161
Wang YK et al. Characterization and expression pattern of the frizzled gene Fzd9, the mouse homolog of FZD9 which is deleted in Williams-Beuren syndrome. Genomics 57:235-48 (1999) doi:10.1006/geno.1999.5773
